ERAL1: pathway-derived functional interactions
Reactome functional interaction network. Organism: Homo sapiens.

- ERAL1 acts on [catalysis, same complex, shared input] GADD45GIP1, MRPL1, MRPL10, MRPL11, MRPL12, MRPL13, MRPL14, MRPL15, MRPL16, MRPL17, MRPL18, MRPL19, MRPL2, MRPL20, MRPL21, MRPL22, MRPL23, MRPL24, MRPL27, MRPL28, MRPL3, MRPL30, MRPL32, MRPL33, MRPL34, MRPL35, MRPL36, MRPL37, MRPL38, MRPL39, MRPL4, MRPL40, MRPL41, MRPL42, MRPL43, MRPL44, MRPL45, MRPL46, MRPL47, MRPL48, MRPL49, MRPL50, MRPL51, MRPL52, MRPL53, MRPL54, MRPL55, MRPL57, MRPL58, MRPL9, OXA1L.
- ERAL1 is functionally linked, without direction, to [same complex, shared input] GFM1, GFM2, MRRF, MTIF2, MTIF3, MTRF1L, TUFM.
- ERAL1 is functionally linked, without direction, to [same complex] AURKAIP1, CHCHD1, DAP3, KGD4, MRPS10, MRPS11, MRPS12, MRPS14, MRPS15, MRPS16, MRPS17, MRPS18A, MRPS18B, MRPS18C, MRPS2, MRPS21, MRPS22, MRPS23, MRPS24, MRPS25, MRPS26, MRPS27, MRPS28, MRPS30, MRPS31, MRPS33, MRPS34, MRPS35, MRPS5, MRPS6, MRPS7, MRPS9, PTCD3.